1-[(17Z)-Hexacos-17-enoyl]-2-acyl-[phosphoglycerolipid]
KEGG compound C22018

Properties
  Formula: C30H55O8PR2

Reactions
  1-Hexacosanoyl-2-acyl-[phosphoglycerolipid] + 2 Ferrocytochrome b5 + Oxygen + 2 H+ <=> 1-[(17Z)-Hexacos-17-enoyl]-2-acyl-[phosphoglycerolipid] + 2 Ferricytochrome b5 + 2 H2O (R12233, EC 1.14.19.75)

Comment
  Generic compound in reaction hierarchy

Cross-references
  PubChem: 384585078
